# BNI1-related protein 1 (BNR1, YIL159W, UniProt P40450)

Organism: Saccharomyces cerevisiae S288C
General function: positive regulation of actin cytoskeleton reorganization
Specific function: May organize microtubules by mediating spindle positioning and movement in the budding process. Potential target of the RHO family members (By similarity).

## Pathways
Stress-activated signalling pathways: cell wall stress test 1 (PW007861); Stress-activated signalling pathways: pheromone stress test 1 (PW012843)

## Gene Ontology
Function: actin filament bundle assembly; barbed-end actin filament capping; formin-nucleated actin cable assembly; cellular bud neck; positive regulation of actin cytoskeleton reorganization; profilin binding